Reaction: Nuclear matrix + Progesterone-receptor <-> Receptor-ligand complex (SABIO-RK)

Gallus gallus: enzyme, PGR (P07812). Source: Nuclear matrix localization and specific matrix DNA binding by receptor binding factor 1 of the avian oviduct progesterone receptor (PMID 1892850).
  - Nuclear matrix + Progesterone-receptor => Receptor-ligand complex; tissue oviduct